GABA (made or released through SLC6A1+GAD2)
Organism: Homo sapiens

Receptors in cell-cell communication lists:
- GABBR1 (Gamma-aminobutyric acid type B receptor subunit 1): listed by CellPhoneDB v5; Signaling by GABA; ligand-receptor
- GABBR2 (Gamma-aminobutyric acid type B receptor subunit 2): listed by CellPhoneDB v5; Signaling by GABA; ligand-receptor
- GABRA1+GABRB2: listed by CellPhoneDB v5; Signaling by GABA; ligand-receptor
- GABRA1+GABRB2+GABRD: listed by CellPhoneDB v5; Signaling by GABA; ligand-receptor
- GABRA1+GABRB2+GABRG2: listed by CellPhoneDB v5; Signaling by GABA; ligand-receptor
- GABRA1+GABRB3: listed by CellPhoneDB v5; Signaling by GABA; ligand-receptor
- GABRA1+GABRB3+GABRG2: listed by CellPhoneDB v5; Signaling by GABA; ligand-receptor
- GABRA2+GABRB3+GABRG2: listed by CellPhoneDB v5; Signaling by GABA; ligand-receptor
- GABRA3+GABRB3+GABRE: listed by CellPhoneDB v5; Signaling by GABA; ligand-receptor
- GABRA3+GABRB3+GABRG2: listed by CellPhoneDB v5; Signaling by GABA; ligand-receptor
- GABRA3+GABRB3+GABRQ: listed by CellPhoneDB v5; Signaling by GABA; ligand-receptor
- GABRA4+GABRB2+GABRD: listed by CellPhoneDB v5; Signaling by GABA; ligand-receptor
- GABRA4+GABRB3+GABRD: listed by CellPhoneDB v5; Signaling by GABA; ligand-receptor
- GABRA4+GABRB3+GABRG2: listed by CellPhoneDB v5; Signaling by GABA; ligand-receptor
- GABRA5+GABRB3+GABRG2: listed by CellPhoneDB v5; Signaling by GABA; ligand-receptor
- GABRA6+GABRB3+GABRD: listed by CellPhoneDB v5; Signaling by GABA; ligand-receptor
- GABRA6+GABRB3+GABRG2: listed by CellPhoneDB v5; Signaling by GABA; ligand-receptor